ESRRG (estrogen-related receptor gamma)
Signalling relations curated in SPIKE. Organism: Homo sapiens.

Interacts with: PPARGC1A [PMID 19171140]